Reaction: D-Glyceraldehyde 3-phosphate + Sedoheptulose 7-phosphate <-> D-Erythrose 4-phosphate + D-Fructose 6-phosphate (SABIO-RK)

Escherichia coli: transketolase (EC 2.2.1.1), tktA (P27302). Source: Transketolase A of Escherichia coli K12. Purification and properties of the enzyme from recombinant strains (PMID 7607225).
  Sedoheptulose 7-phosphate + D-Glyceraldehyde 3-phosphate => D-Erythrose 4-phosphate + D-Fructose 6-phosphate; rate law Michaelis-Menten; recombinant; pH 8.5, 30 °C; Km(Sedoheptulose 7-phosphate) 0.004 M, Vmax 0.0001 katal g^-1